poly(methyl vinyl ether-co-maleic anhydride)
Rattus norvegicus, Comparative Toxicogenomics Database, MeSH C043105

Effects on cell and tissue processes:
- poly(methyl vinyl ether-co-maleic anhydride) affects glutathione metabolic process, in Ileum (PMID 29427784)
- [poly(methyl vinyl ether-co-maleic anhydride) affects glutathione metabolic process] which results in decreased abundance of Glutathione, in Ileum (PMID 29427784)
- Resveratrol inhibits the reaction [poly(methyl vinyl ether-co-maleic anhydride) affects glutathione metabolic process], in Ileum (PMID 29427784)
- Resveratrol inhibits the reaction [[poly(methyl vinyl ether-co-maleic anhydride) affects glutathione metabolic process] which results in decreased abundance of Glutathione], in Ileum (PMID 29427784)
- poly(methyl vinyl ether-co-maleic anhydride) results in increased lipid oxidation, in Ileum (PMID 29427784)
- [poly(methyl vinyl ether-co-maleic anhydride) results in increased lipid oxidation] which results in increased abundance of Lipid Peroxides, in Ileum (PMID 29427784)
- poly(methyl vinyl ether-co-maleic anhydride) affects positive regulation of glial cell proliferation, in Ileum, Enteric Nervous System, Neuroglia (PMID 29427784)
- [poly(methyl vinyl ether-co-maleic anhydride) affects positive regulation of glial cell proliferation] which results in increased expression of GFAP protein, in Ileum, Enteric Nervous System, Neuroglia (PMID 29427784)
- Resveratrol inhibits the reaction [poly(methyl vinyl ether-co-maleic anhydride) affects positive regulation of glial cell proliferation], in Ileum, Enteric Nervous System, Neuroglia (PMID 29427784)
- Resveratrol inhibits the reaction [[poly(methyl vinyl ether-co-maleic anhydride) affects positive regulation of glial cell proliferation] which results in increased expression of GFAP protein], in Ileum, Enteric Nervous System, Neuroglia (PMID 29427784)
- poly(methyl vinyl ether-co-maleic anhydride) results in increased positive regulation of neuron death, in Ileum, Enteric Nervous System, Neurons (PMID 29427784)
- [[Blood Glucose deficiency co-treated with Oxygen deficiency] results in increased susceptibility to poly(methyl vinyl ether-co-maleic anhydride)] which results in increased positive regulation of nitric oxide biosynthetic process, in Gastrointestinal Tract (PMID 29427784)
- poly(methyl vinyl ether-co-maleic anhydride) results in increased positive regulation of presynapse assembly, in Ileum, Enteric Nervous System, Autonomic Fibers, Postganglionic, Presynaptic Terminals (PMID 29427784)
- [poly(methyl vinyl ether-co-maleic anhydride) results in increased positive regulation of presynapse assembly] which results in increased expression of VIP protein, in Ileum, Enteric Nervous System, Autonomic Fibers, Postganglionic, Presynaptic Terminals (PMID 29427784)
